Ortholog: methanogen homoisocitrate dehydrogenase
KEGG ortholog K10978
Symbol: aksF
EC: 1.1.1.87, 1.1.1.-

Reactions catalysed
* Homoisocitrate + NAD+ <=> 2-Oxoadipate + CO2 + NADH + H+ (R01934)
* Oxaloglutarate <=> 2-Oxoadipate + CO2 (R01936)
* Homoisocitrate + NAD+ <=> Oxaloglutarate + NADH + H+ (R04862)
* (-)-threo-Iso(homo)2-citrate + NAD+ <=> 2-Oxopimelate + CO2 + NADH + H+ (R08214)
* (-)-threo-Iso(homo)3-citrate + NAD+ <=> 2-Oxosuberate + CO2 + NADH + H+ (R08215)

Pathways
* Lysine biosynthesis (map00300)
* Methane metabolism (map00680)
* Metabolic pathways (map01100)
* Biosynthesis of secondary metabolites (map01110)
* Microbial metabolism in diverse environments (map01120)
* 2-Oxocarboxylic acid metabolism (map01210)
* Biosynthesis of amino acids (map01230)
* Biosynthesis of cofactors (map01240)

Modules
* 2-Oxocarboxylic acid chain extension, 2-oxoglutarate => 2-oxoadipate => 2-oxopimelate => 2-oxosuberate (M00608)

Functional classification
* Enzymes > 1. Oxidoreductases > 1.1  Acting on the CH-OH group of donors > 1.1.1  With NAD+ or NADP+ as acceptor > 1.1.1.87  homoisocitrate dehydrogenase
* Enzymes of 2-oxocarboxylic acid metabolism [br01601.html] > 2-Oxoacid chain elongation

Cross-references
* COG: COG0473

References
* Howell DM et al. Identification of enzymes homologous to isocitrate dehydrogenase that are involved in coenzyme B and leucine biosynthesis in methanoarchaea. J Bacteriol 182:5013-6 (2000) doi:10.1128/JB.182.17.5013-5016.2000
